Complex: Glutathione-regulated potassium-efflux system KefB-KefG complex
Organism: Escherichia coli K-12
Complex Portal accession: CPX-3090
Also called: KefB-KefG potassium:proton antiporter complex; KefB-KefG complex
Assembly: Heterotetramer

Potassium efflux pore which protects the bacteria from the toxic effects of electrophilic compounds which react with nucleophiles found in the bases of DNA and the side chains of proteins, especially cysteine. Potassium efflux via KefB is accompanied by H+ and Na+ influx and hence causes acidification of the cytoplasm. KefB is activated by glutathione adducts and inactivated by glutathione which bind to the cytosolic regulatory K+ transport and nucleotide binding domain of KefB.

Gene Ontology: potassium:proton antiporter complex (GO:1903103); regulation of intracellular pH (GO:0051453); glutathione-regulated potassium exporter activity (GO:0015503); potassium:proton antiporter activity (GO:0015386)

Components:
1. kefG (Glutathione-regulated potassium-efflux system ancillary protein KefG, UniProt P0A756), 2 copies
2. kefB (Glutathione-regulated potassium-efflux system protein KefB, UniProt P45522), 2 copies

Evidence: biological system reconstruction evidence based on paralogy evidence used in manual assertion (ECO:0005546)
References: PMID 9023177